YSC84 (SGD:S000001058)
GO-CAM causal activity model. Organism: Saccharomyces cerevisiae S288C.

Annotated activities:
- YSC84 has actin filament binding [direct assay: PMID 19158382]
- YSC84 acts in actin cytoskeleton organization [genetic interaction: PMID 12388763]
- YSC84 acts in endocytosis [genetic interaction: PMID 12388763]
- YSC84 acts in actin filament bundle assembly [direct assay: PMID 19158382]
- YSC84 acts in actin cortical patch localization [genetic interaction: PMID 19158382]
Other statements:
- YSC84 (located in actin cortical patch) [direct assay: PMID 12388763]
- YSC84 (located in cytosol) [high throughput direct assay: PMID 26928762]